Swainston2016 - Reconstruction of human metabolic network (Recon 2.2) (BioModels MODEL1603150001): Nucleotide salvage pathway
Organism: Homo sapiens
3 reactions and 2 genes.

- adenine + 5-O-phosphonato-alpha-D-ribofuranosyl diphosphate(5-) → AMP(2-) + diphosphate(3-) in the cytoplasm. adenine phosphoribosyltransferase (EC 2.4.2.7), encoded by APRT [HGNC:626]. PMID 14674717, 15196008.
- 5-O-phosphonato-alpha-D-ribofuranosyl diphosphate(5-) + guanine → diphosphate(3-) + GMP(2-) in the cytoplasm. guanine phosphoribosyltransferase (EC 2.4.2.8), encoded by HPRT1 [HGNC:5157]. PMID 3008106, 6853490. Guanine and 6-mercaptopurine can replace hypoxanthine EC added (2.4.2.7 makes the same reaction) IT
- 5-O-phosphonato-alpha-D-ribofuranosyl diphosphate(5-) + hypoxanthine → diphosphate(3-) + IMP(2-) in the cytoplasm. hypoxanthine phosphoribosyltransferase (Hypoxanthine) (EC 2.4.2.8), encoded by HPRT1 [HGNC:5157]. PMID 3008106, 6853490. Guanine (see GUAPRT) and 6-mercaptopurine can replace hypoxanthine

Genes: APRT, HPRT1